Reaction: 5-phospho-alpha-D-ribose 1-diphosphate + (E,E,E,E,E,E,E,Z,Z) decaprenyl phosphate = diphosphate + trans,octa-cis-decaprenylphospho-beta-D-ribofuranose 5-phosphate
Not balanced or not checked.
Compounds:
- 5-phospho-alpha-D-ribose 1-diphosphate (MNXM1104453; chebi:58017), C5H8O14P3, charge -5, SMILES O=P([O-])([O-])OC[C@H]1O[C@H](OP(=O)([O-])OP(=O)([O-])[O-])[C@H](O)[C@@H]1O
- (E,E,E,E,E,E,E,Z,Z) decaprenyl phosphate (MNXM733080; seedM:cpd15941)
- diphosphate (MNXM11; chebi:33019), HO7P2, charge -3, SMILES [H]OP(=O)([O-])OP(=O)([O-])[O-]
- trans,octa-cis-decaprenylphospho-beta-D-ribofuranose 5-phosphate (MNXM1364645; chebi:66937), C55H89O11P2, charge -3, SMILES CC(C)=CCC/C(C)=C/CC/C(C)=C\CC/C(C)=C\CC/C(C)=C\CC/C(C)=C\CC/C(C)=C\CC/C(C)=C\CC/C(C)=C\CC/C(C)=C\COP(=O)([O-])O[C@@H]1O[C@H](COP(=O)([O-])[O-])[C@@H](O)[C@H]1O

The same reaction in each source database:
- ModelSEED: PRPP + (E,E,E,E,E,E,E,Z,Z) decaprenyl phosphate = PPi + H+ + decaprenylphosphoryl-beta-D-5-phosphoribose

Names: phosphoribose transferase (undecaprenyl phosphate); DCPT

Source identifiers: ModelSEED rxn10784
MetaNetX MNXR150742
